Hippo signaling: bridging the gap between cancer and neurodegenerative disorders
Hippo signaling: bridging the gap between cancer and neurodegenerative disorders. Neha Gogia, et al. Neural Regen Res. 2021 Apr;16(4):643-652. PMC8067938, F3

Gain-of-function of Hippo signaling triggers cell death by various mechanisms.Figure shows mechanisms of actions of Hippo pathway to cause cell death. (a) Activation of Hippo pathway results in inactivation of Yki leading to cell death. (b) Cell death caused by activation of downstream target Wg in Drosophila eye. (c) Caspase induced cell death. (d) Cell death caused by activation of Hippo pathway which further activates JNK signaling directly or through a feedback loop as seen in Alzheimer’s disease and amyotrophic lateral sclerosis. (e) Stress induced activation of pro-apoptotic genes resulting in cell death.

Automatic matches of the figure's words to Drosophila melanogaster gene names (unchecked): mst, wts, yki, Diap1, wb, Eye, Dark, Drice, Dcp-1, DCP1, hep, bsk, puc, foxo
